2',7-Dihydroxy-4',5'-methylenedioxyisoflavone
KEGG compound C16226
Also called: DMI

Properties
* Formula: C16H10O6
* Exact mass: 298.0477
* Mol weight: 298.25

Reactions
* Pseudobaptigenin + [Reduced NADPH---hemoprotein reductase] + Oxygen <=> 2',7-Dihydroxy-4',5'-methylenedioxyisoflavone + [Oxidized NADPH---hemoprotein reductase] + H2O (R07746, EC 1.14.14.90)
* 2',7-Dihydroxy-4',5'-methylenedioxyisoflavone + NADPH + H+ <=> (+)-Sophorol + NADP+ (R07747, EC 1.3.1.45)
* 2',7-Dihydroxy-4',5'-methylenedioxyisoflavone + NADPH + H+ <=> (-)-Sophorol + NADP+ (R07751, EC 1.3.1.45)

Pathways
* Isoflavonoid biosynthesis (map00943)
* Biosynthesis of secondary metabolites (map01110)

Classification
* Lipids > PK  Polyketides > PK12 Flavonoids > PK1205 Isoflavonoids
* Phytochemical compounds > Flavonoids > Isoflavonoids > Isoflavones

Cross-references
* PubChem: 47205534
* ChEBI: 80393
* LIPIDMAPS: LMPK12050082
* KNApSAcK: C00000649
* NIKKAJI: J1.103.717H
